A KEGG ortholog group

Diseases:
Congenital disorders of glycosylation type II (H00119)

Functional classification:
KEGG Orthology (KO) > Brite Hierarchies > Protein families: genetic information processing > Membrane trafficking
KEGG Orthology (KO) > Brite Hierarchies > Protein families: signaling and cellular processes > Transporters
Membrane trafficking > Endosome - Golgi transport > Others > Others
Transporters > Other transporters > Electrochemical potential-driven transporters

Name of this ortholog: Ca2+/H+ antiporter, TMEM165/GDT1 family
KEGG ortholog K23541
Symbol: TMEM165, GDT1

Genes in model organisms:
Homo sapiens (human): TMEM165
Mus musculus (house mouse): Tmem165
Drosophila melanogaster (fruit fly): CG42542
Caenorhabditis elegans (nematode): Y54F10AL.1
Saccharomyces cerevisiae (budding yeast): GDT1
Arabidopsis thaliana (thale cress): AT1G25520, AT1G68650, AT5G36290
Rattus norvegicus (rat): Tmem165
Danio rerio (zebrafish): tmem165
Schizosaccharomyces pombe (fission yeast): gdt2
Oryza sativa japonica (Japanese rice): 4342804, OsJ_27425, OsJ_28031, OsJ_33855
Mycobacterium tuberculosis H37Rv: Rv3848
Pseudomonas aeruginosa PAO1: PA4629
Synechocystis sp. PCC 6803: sll0615

Cross-references:
COG: COG2119
TC: 2.A.106

References:
Demaegd D et al. Newly characterized Golgi-localized family of proteins is involved in calcium and pH homeostasis in yeast and human cells. Proc Natl Acad Sci U S A 110:6859-64 (2013) doi:10.1073/pnas.1219871110
